PSKH1
Organism: Homo sapiens
Identifier: P11801
Protein name: Serine/threonine-protein kinase H1

Regulation collected from pathway and interaction resources:
Binding partners, no direction known: HSP90AB1 [HINT, IntAct, Lit-BM-17; PMID 32707033, 22939624]

Intercellular roles and location: intracellular, plasma membrane, receptor, transmembrane